desR regulon
Bacillus subtilis subsp. subtilis str. 168, Abasy Atlas

Regulator gene: BSU19200, two-component response regulator [DesK]

Activated targets (1):
- des (BSU19180), fatty acid desaturase: weak evidence
